Possible Homo sapiens genes, matched automatically to the figure's text: RXRA, TRA, CTNNB1, MDM2, RXRB, TSC2, RHEB, MTOR, TRB, PFKFB2, BAD, PTEN, CASP9

Caption: A network of putative interactions between differently expressed miRNAs and target genes in the TH signaling pathway. The red box indicates the genes that were upregulated by T3 treatment, while the green box indicates the genes that were downregulated by T3. The blue line presented the relative expression of miRNAs targeting the gene
Paper: Identification and differential regulation of microRNAs during thyroid hormone-dependent metamorphosis in Microhyla fissipes. Lusha Liu, et al. BMC Genomics. 2018;19:507. PMC6025837, F6
Pathway figure: Thyroid hormone signaling pathway
